# SAMP-activating enzyme
KEGG ortholog K22837
Symbol: ubaA
EC: 2.7.7.100

[Functional classification]
* KEGG Orthology (KO) > Not Included in Pathway or Brite > Unclassified: metabolism > Enzymes with EC numbers
* Enzymes > 2. Transferases > 2.7  Transferring phosphorus-containing groups > 2.7.7  Nucleotidyltransferases > 2.7.7.100  SAMP-activating enzyme

[Cross-references]
* COG: COG0476

[References]
* Miranda HV et al. E1- and ubiquitin-like proteins provide a direct link between protein conjugation and sulfur transfer in archaea. Proc Natl Acad Sci U S A 108:4417-22 (2011) doi:10.1073/pnas.1018151108
